One subsystem of OptFlux repository model iVS941, a genome-scale metabolic model of Methanosarcina acetivorans C2A: 1 reaction and 1 gene.
The model file names no subsystems; reactions are grouped by the subsystem or pathway that their identifiers have in BiGG, VMH, KEGG or MetaCyc, so a group may be only a fragment of its pathway.

- D Gluconate + Nicotinamide adenine dinucleotide <-> 5 Dehydro D gluconate + Nicotinamide adenine dinucleotide reduced + H in the cytosol. D Gluconate NAD 5 oxidoreductase, encoded by MA_RS00565 [MA0107].

Subsystem: L-idonate degradation